Maturation of TNF/iNOS-Producing Dendritic Cells
Key event 1822, AOP-Wiki

Level of organisation: Cellular

Part of:
- Stimulation of TLR7/8 in dendric cells leading to Psoriatic skin disease (AOP 313, as key event)

How it works:
Monocytes are formed in the bone marrow and continuously enter the blood circulation, where they constitute 10% of the total leukocyte population in humans (Sprangers et al. 2016). They are recruited to inflammatory sites and differentiate into immature dendritic cells in situ (Tang-Huau and Segura. 2019). These immature dendritic cells, known as monocyte-derived dendritic cells (mo-DC) are distinguished from conventional or classical DCs which arise from a common DC precursor (Guilliams et al. 2014). They possess typical DC functions of antigen-presenting cells, including the ability to efficiently stimulate naive T cells and the capacity to express CCR7, and potentially enabling their migration to lymph nodes (Tang-Huau and Segura. 2019).
Mo-DC are HLA-DR+CD11c+CD14intCD206+CD1c+ cells. By contrast, they lack the macrophage markers CD16 and CD163. They also display a typical DC morphology: they are small size, possess dendrites and lack large cytoplasmic vacuoles (Tang-Huau and Segura. 2019). Human mo-DC are present in lungs, intestine and peritoneum in the steady-state. Peritoneal mo-DC secrete IL-6, TNF-α, IL-1β and IL-12p70 upon ex vivo re-stimulation. Mo-DC from bronchoalveolar lavage also secrete TNF-α upon re-stimulation (Tang-Huau and Segura. 2019).
Pathogen-derived components, such as Toll-like receptor ligands as well as inflammatory mediators induce maturation of mo-DC. These stimulants include LPS, ssRNA, IFN-α, TNF-α, IFN-γ or CD40L (León et al. 2005, Farkas and Kemény. 2011). TNF-α and inducible nitric oxide synthase (iNOS)-producing DCs (Tip-DCs) are abundant in inflamed tissue such as skin in patients of chronic inflammatory skin disease, and not present in the steady-state or normal skin tissue. These cells are derived from monocyte infiltrated during inflammation and contribute to innate immune response to pathogens including bacteria and parasites (Guilliams et al. 2014).
From the above, monocyte is considered to infiltrate into inflammatory site and differentiate to mo-DC and Tip-DC, sequentially in chronically inflamed tissue. This maturation process is induced and/or promoted by IFN-α, TNF-α and GM-CSF (Farkas and Kemény. 2011).
Tip-DCs express HLA-DR, CD40, CD86, as well as maturation markers DC-Lamp and CD83 but lack the CD207/Langerin and CD14 markers of Langerhans cells and monocytes. In addition, Tip-DCs found in psoriasis produce the inflammatory mediators IL-8, IL-1, STAT1, CCL 20, IL-20, IL-23p19, and IL-12/IL-23p40, which mediate Th1 and Th17 responses (Wilsmann-Theis et al. 2013).

How it is measured or detected:
Detection of Tip-DC is considered to be done by:
- Flowcytometry
- RT-qPCR
Analysis of maturation marker expression on cell surface
Maturation markers such as CD80, CD86, CD40 and CD83 can be analyzed by flowcytometry (Wilsmann-Theis et al. 2013).
Quantification of mRNA expression of TNF-α and iNOS
Expression of TNF-α, iNOS, IL-12p35 and IL-23p19 mRNA in in vitro generated Tip-DC are quantified by RT-qPCR. (Wilsmann-Theis et al. 2013).

Taxonomic applicability:
Tip-DCs are also observed in mice. Murine Tip-DCs are defined as splenic CD11c+, CD11b+, MHC-II+, CD40+, and CD86+ cells producing iNOS and TNF. CD11b expression is observed in murine Tip-DC, however it is lacking on human cells (Lowes et al. 2005).

References:
- Farkas, A. and Kemény, L. (2011). Interferon-α in the generation of monocyte-derived dendritic cells: recent advances and implications for dermatology. British journal of dermatology 165(2), 247-254.
- Guilliams, M., Ginhoux, F., Jakubzick, C., Naik, S.H., Onai, N., Schraml, B.U., Segura, E., Tussiwand, R. and Yona, S. (2014). Dendritic cells, monocytes and macrophages: a unified nomenclature based on ontogeny. Nature review immunology 14(8), 571-578.
- León, B., López-Bravo, M. and Ardavín, C. (2005). Monocyte-derived dendritic cells. Seminars in immunology 17(4), 314-318.
- Lowes, M.A., Chamian, F., Abello, M.V., Fuentes-Duculan, J., Lin, S.L., Nussbaum, R., Novitskaya, I., Carbonaro, H., Cardinale, I., Kikuchi, T., Gilleaudeau, P., Sullivan-Whalen, M., Wittkowski, K.M., Papp, K., Garovoy, M., Dummer, W., Steinman, R.M. and Krueger, J.G. (2005). Increase in TNF-alpha and inducible nitric oxide synthase-expressing dendritic cells in psoriasis and reduction with efalizumab (anti-CD11a). Proceedings of the national academy of sciences of the United States of America 102(52), 19057-19062.
- Sprangers, S., Vries, T.J. and Everts, V. (2016). Monocyte Heterogeneity: Consequences for monocyte-derived immune cells. Journal of immunology research 1475435.
- Tang-Huau, T., Segura, E. (2019). Human in vivo-differentiated monocyte-derived dendritic cells. Seminars in Cell & Developmental Biology 86, 44-49.
- Wilsmann-Theis, D., Koch, S., Mindnich, C., Bonness, S., Schnautz, D., von Bubnoff, D. and Bieber, D. (2013). Generation and functional analysis of human TNF-α/iNOS-producing dendritic cells (Tip-DC). Allergy 68(7), 890-898.